MNXR121179: reaction in the MetaNetX namespace

Reaction: thiosulfate + 2 Acceptor + 3 H2O = 2 a reduced two electron carrier + 2 sulfite
Not balanced or not checked.

The same reaction in each source database:
- ModelSEED rxn46249: 3 H2O + H2S2O3 + 2 Acceptor = 3 H+ + 2 Sulfite + 2 Donor-H2
